Complex: Multimerin-2 complex
Organism: Mus musculus
Complex Portal accession: CPX-451
Also called: EMILIN-3 complex; EndoGlyx-1 p125/p140 complex; Elastic microfibrillar interface 3 complex
Assembly: Homotrimer

Glycoprotein complex of the C1q/TNF superfamily involved in cell adhesion of vascular endothelial cells via binding to Vegf-A (Q00731, complex CPX-3160) and involved in epithelial tube formation. Impairs cell migration, organization of a functional vessel network, tumor growth and tumor angiogenesis and downregulates tyrosine kinase activity of VEGFR2 (P35918) by interfering with the VEGF-A/VEGFR2 interaction.

Properties: The basic functional unit is a homotrimer but these will combine and form supramolecular Multimerin structures. The gC1q domain is crucial for the trimerisation and multimerisation.

Gene Ontology: positive regulation of morphogenesis of an epithelium (GO:1905332); negative regulation of blood vessel endothelial cell proliferation involved in sprouting angiogenesis (GO:1903588); Multimerin complex (GO:1990972); positive regulation of defense response to bacterium (GO:1900426); negative regulation of cell proliferation (GO:0008285); negative regulation of cell migration (GO:0030336); cell adhesion (GO:0007155); positive regulation of epithelial tube formation (GO:1905278); extracellular matrix structural constituent (GO:0005201); extracellular matrix (GO:0031012)

Components:
1. Mmrn2 (Multimerin-2, UniProt A6H6E2), 3 copies

Evidence: biological system reconstruction evidence based on homology evidence used in manual assertion (ECO:0005610)
References: PMID 9454761, PMID 22566882, PMID 22020326, PMID 25745997, PMID 17988845